Butorphanol
Mus musculus, Comparative Toxicogenomics Database, MeSH D002077

Effects on cell and tissue processes:
- Butorphanol inhibits the reaction [Chloroquine results in increased chemosensory behavior], in Skin (PMID 29669290)
- GRPR protein affects the reaction [Butorphanol inhibits the reaction [Chloroquine results in increased chemosensory behavior]], in Skin (PMID 29669290)
- OPRK1 protein affects the reaction [Butorphanol inhibits the reaction [Chloroquine results in increased chemosensory behavior]], in Skin (PMID 29669290)
- PRKCD protein affects the reaction [Butorphanol inhibits the reaction [Chloroquine results in increased chemosensory behavior]], in Skin (PMID 29669290)
